An enzyme class
Reactions measured:
- L-Aspartate + 2-Oxoglutarate <-> L-Glutamate + Oxaloacetate
- 2-Oxoglutarate + beta-Alanine <-> L-Glutamate + 3-Oxopropanoate
- 2-Oxoglutarate + 4-Aminobutanoate <-> L-Glutamate + Succinate semialdehyde
- 2-Oxoglutarate + 2-Methylaspartic acid <-> L-Glutamate + CO2 + Acetoacetate
- 2-Oxoglutarate + 2-Methylglutamate <-> L-Glutamate + CO2 + Levulinic acid
- 2-Oxoglutarate + D-Glutamate <-> L-Glutamate + CO2 + Succinate semialdehyde
- L-Glutamate + 2-Oxoglutarate <-> L-Glutamate + CO2 + Succinate semialdehyde

EC 2.6.1.19, 4-aminobutyrate transaminase (SABIO-RK enzyme)
Other names: 4-aminobutanoate:2-oxoglutarate aminotransferase; beta-alanine-oxoglutarate transaminase; aminobutyrate aminotransferase; beta-alanine aminotransferase; beta-alanine-oxoglutarate aminotransferase; gamma-aminobutyrate aminotransaminase; gamma-aminobutyrate transaminase; gamma-aminobutyrate-alpha-ketoglutarate aminotransferase; gamma-aminobutyrate-alpha-ketoglutarate transaminase; gamma-aminobutyrate:alpha-oxoglutarate aminotransferase; gamma-aminobutyric acid aminotransferase; gamma-aminobutyric acid pyruvate transaminase; gamma-aminobutyric acid transaminase; gamma-aminobutyric acid-alpha-ketoglutarate transaminase; gamma-aminobutyric acid-alpha-ketoglutaric acid aminotransferase; gamma-aminobutyric acid-2-oxoglutarate transaminase; gamma-aminobutyric transaminase; 4-aminobutyrate aminotransferase; 4-aminobutyrate-2-ketoglutarate aminotransferase; 4-aminobutyrate-2-oxoglutarate aminotransferase; 4-aminobutyrate-2-oxoglutarate transaminase; 4-aminobutyric acid 2-ketoglutaric acid aminotransferase; 4-aminobutyric acid aminotransferase; aminobutyrate aminotransferase; aminobutyrate transaminase; GABA aminotransferase; GABA transaminase; GABA transferase; GABA-alpha-ketoglutarate aminotransferase; GABA-alpha-ketoglutarate transaminase; GABA-alpha-ketoglutaric acid transaminase; GABA-alpha-oxoglutarate aminotransferase; GABA-2-oxoglutarate aminotransferase; GABA-2-oxoglutarate transaminase; GABA-oxoglutarate aminotransferase; GABA-oxoglutarate transaminase; glutamate-succinic semialdehyde transaminase; GabT
Class: Transferases > Transferring nitrogenous groups > Transaminases (aminotransferases)